Organism: Mus musculus
Source: PhosphoSitePlus kinase-substrate dataset
Notation: residue and position, then seven residues on each side, with modifiable residues in lower case

Substrates (1):
- Rab7 (RAB7, member RAS oncogene family): S72 AGQERFQsLGVAFYR in Ras (in vitro); S72 AGQERFQsLGVAFYR in Ras (in vivo, human kinase)

Kinase: Lrrk1 (leucine-rich repeat kinase 1)
